HAVCR1P1 (Homo sapiens): relations recorded in Comparative Toxicogenomics Database

HAVCR1P1 is affected by aristolochic acid A [PMID 33212167]; valproic acid [PMID 28853863, 29201983].